Low affinity tryptophan permease (tnaB, b3709, UniProt P23173)

Organism: Escherichia coli K-12 MG1655
Location: Cell inner membrane; Multi-pass membrane protein
General function: Involved in amino acid transmembrane transporter activity
Specific function: Involved in tryptophan transport across the cytoplasmic membrane. Plays a role in transporting tryptophan which is to be used catabolically

Gene Ontology
Component: cell part; integral to membrane; integral to plasma membrane; intrinsic to membrane; membrane; membrane part
Function: active transmembrane transporter activity; amine transmembrane transporter activity; amino acid transmembrane transporter activity; aromatic amino acid transmembrane transporter activity; transmembrane transporter activity; transporter activity
Process: amine transport; amino acid transport; aromatic amino acid transport; establishment of localization; transport

References
PMID 9278503, PMID 7686882, PMID 15919996, PMID 6268608, PMID 16738553, PMID 2022620